Pathway figure: Canonical and non-canonical activation pathways of pyroptosis
Paper: Targeting pyroptosis in inflammatory bowel disease: A potentially effective therapeutic approach. Wei-Wei Dong, et al. World J Gastroenterol. 2025 Nov 21;31(43). PMC12678914, F1
Automatic matches of the figure's words to Homo sapiens gene names (unchecked): NLRP3, TLR1, TLR2, TLR3, TLR4, TLR5, TLR6, TLR7, TLR8, TLR9, TLR10, NFKB1, NEK7, STS, PYCARD, IRF6, IL1A, IL1B

Caption: Canonical and non-canonical activation pathways of pyroptosis. NLRP3: Nucleotide-binding oligomerization domain-like receptor family pyrin domain-containing 3; PAMP: Pathogen-associated molecular pattern; DAMP: Damage-associated molecular pattern; LPS: Lipopolysaccharide; TLR: Toll-like receptor; NF-κB: Nuclear factor kappa-B; ASC: Adapter protein apoptosis-associated speck-like protein containing a CARD; HAMP: Homeostasis-altering molecular processes; ROS: Reactive oxygen species; mtDNA: Mitochondrial DNA; IL: Interleukin
